Reaction: Ribonucleoside + phosphate = 5'-Ribonucleotide + H2O
Not balanced or not checked.
Compounds:
- Ribonucleoside (MNXM730844; keggC:C00911), C5H9O4*, charge 0, SMILES [*][C@@H]1O[C@H](CO)[C@@H](O)[C@H]1O
- phosphate (MNXM9; chebi:43474), HO4P, charge -2, SMILES [H]OP(=O)([O-])[O-]
- 5'-Ribonucleotide (MNXM737911; keggC:C02520), C5H10O7P*, charge 0, SMILES [*][C@@H]1O[C@H](COP(=O)(O)O)[C@@H](O)[C@H]1O
- H2O (WATER; mnx:WATER), H2O, charge 0, SMILES [H]O[H]

The same reaction in each source database:
- KEGG: 5'-Ribonucleotide + H2O <=> Ribonucleoside + Orthophosphate

Names: 5'-ribonucleotide phosphohydrolase; 5'-nucleotidase
EC numbers: 3.1.3.5 (5'-nucleotidase)
Source identifiers: KEGG R07297
MetaNetX MNXR149856
